MNXR157705: Galactolipid galactosyltransferase(18:1(9Z)/16:1(9Z))

Reaction: 1,2-Diacyl-sn-glycerol(20:5(5Z,8Z,11Z,14Z,17Z)/16:4(6Z,9Z,12Z,15Z)) (MNXM1091567) + Digalactosyldiacylglycerol (1-(9Z)-octadecenoyl,2-(9Z)-hexadecenoyl, 18:1(9Z)/16:1(9Z)) (MNXM146384) = 1,2-Diacyl-3-O-galactosyl-sn-glycerol(20:5(5Z,8Z,11Z,14Z,17Z)/16:4(6Z,9Z,12Z,15Z)) (MNXM1093381) + Monogalactosyldiacylglycerol (1-(9Z)-octadecenoyl,2-(9Z)-hexadecenoyl, 18:1(9Z)/16:1(9Z)) (MNXM147159)
Not balanced or not checked.
Compounds:
- 1,2-Diacyl-sn-glycerol(20:5(5Z,8Z,11Z,14Z,17Z)/16:4(6Z,9Z,12Z,15Z)) (MNXM1091567; biggM:12dgr205n3164n1)
- Digalactosyldiacylglycerol (1-(9Z)-octadecenoyl,2-(9Z)-hexadecenoyl, 18:1(9Z)/16:1(9Z)) (MNXM146384; biggM:dgdg1819Z1619Z)
- 1,2-Diacyl-3-O-galactosyl-sn-glycerol(20:5(5Z,8Z,11Z,14Z,17Z)/16:4(6Z,9Z,12Z,15Z)) (MNXM1093381; biggM:mgdg205n3164n1)
- Monogalactosyldiacylglycerol (1-(9Z)-octadecenoyl,2-(9Z)-hexadecenoyl, 18:1(9Z)/16:1(9Z)) (MNXM147159; biggM:mgdg1819Z1619Z)

The same reaction in each source database:
- BiGG GGGT_OLE_HDE_17_h (Galactolipid galactosyltransferase(18:1(9Z)/16:1(9Z))): Digalactosyldiacylglycerol (1-(9Z)-octadecenoyl,2-(9Z)-hexadecenoyl, 18:1(9Z)/16:1(9Z)) + 1,2-Diacyl-sn-glycerol(20:5(5Z,8Z,11Z,14Z,17Z)/16:4(6Z,9Z,12Z,15Z)) = Monogalactosyldiacylglycerol (1-(9Z)-octadecenoyl,2-(9Z)-hexadecenoyl, 18:1(9Z)/16:1(9Z)) + 1,2-Diacyl-3-O-galactosyl-sn-glycerol(20:5(5Z,8Z,11Z,14Z,17Z)/16:4(6Z,9Z,12Z,15Z))
